Sexual behavior, decreased
Key event 1390, AOP-Wiki

Level of organisation: Individual
Upstream events: 7α-hydroxypregnenolone synthesis in the brain, decreased; Dopamine release in the brain, decreased
Downstream events: Decreased, Reproductive Success
Taxa (evidence): Japanese quail, Cynops pyrrhogaster
Life stages: Adult, reproductively mature
Sex: Male

Part of:
- Inhibition of CYP7B activity leads to decreased reproductive success via decreased sexual behavior (AOP 219, as key event)

How it works:
Sexual behavior in male bird is characterized by components such as crowing, strutting, and mounting, whereas the newt exhibits a tail-vibrating behavior (Hutchison, 1978). In both species, sexual behavior varies on a daily (photoperiod) and seasonal (breeding) basis. A decrease in sexual behavior is defined by a reduction in the frequency of these typical behaviors.

How it is measured or detected:
Since sexual behavior varies along the day and the season, timing is an important component of the measurement. Light exposure, endocrine disruptors and season should all be considered in the protocol design in order to limit the bias in the measurement.
Sexual behavior in male is measured in presence of a sexually receptive female. To limit the risk of bias induced by differences in female receptivity, it is important to repeat the experiment later/the day after with a different female for each male (Halldin et al., 1999).In bird, the frequency of chasing, pecking, head grabbing, and mounting for a X minutes observation can be measured (Halldin et al., 1999; Ogura et al., 2016).
For newt, sexual behavior is characterized by a tail-vibrating behavior and can be measured by counting the frequency and incidence of this behavior during X minutes. Incidence and frequency are expressed as the percentage of animals exhibiting the behavior and the mean number of times the behavior was recorded per test animal over the test period, respectively (Toyoda et al., 1983).

Taxonomic applicability:
This key event can be applied to any animal having sexual reproduction. It does not apply to asexual animals.

References:
Adkins, E. K. and N. T. Adler. 1972. Hormonal control of behavior in the Japanese quail. J. Comp. Physiol. Psychol.81:27-36.
Halldin, K., Berg, C., Brandt, I., and Brunstrom, B. (1999). Sexual behavior in Japanese quail as a test end point for endocrine disruption: effects of in ovo exposure to ethinylestradiol and diethylstilbestrol. Environ Health Perspect 107, 861-866.
Hutchison, R.E. (1978). Hormonal differentiation of sexual behavior in Japanese quail. Horm Behav 11, 363-387.
Ogura, Y., Haraguchi, S., Nagino, K., Ishikawa, K., Fukahori, Y., and Tsutsui, K. (2016). 7alpha-Hydroxypregnenolone regulates diurnal changes in sexual behavior of male quail. Gen Comp Endocrinol 227, 130-135.
Sachs, B.D. (1967). Photoperiodic control of the cloacal gland of the Japanese quail. Science 157, 201-203.
Toyoda, F., Ito, M., Tanaka, S., and Kikuyama, S. (1993). Hormonal induction of male courtship behavior in the Japanese newt, Cynops pyrrhogaster. Horm Behav 27, 511-522.